CRP-dependent (A) and CcpA-dependent (B) carbon catabolite repression pathways and the Ntr regulatory pathway (C)
CcpA-Dependent Carbon Catabolite Repression in Bacteria. Jessica B. Warner, et al. Microbiol Mol Biol Rev. 2003 Dec;67(4):475-490. PMC309045, F1

Schematic representation of CRP-dependent (A) and CcpA-dependent (B) carbon catabolite repression pathways and the Ntr regulatory pathway (C). (A and B) Shown on the left-hand side is PTS-mediated glucose uptake in the model organisms E. coli and B. subtilis, respectively. The phospho-carrier protein HPr is phosphorylated at the catalytic histidine residue by enzyme EI at the expense of phosphoenolpyruvate (PEP). The phosphoryl group is then transferred to EIIA, which is a cytoplasmic protein in E. coli (A) or part of the multidomain complex EIIABC in B. subtilis (B). From EIIA, the phosphoryl group is transferred to EIIB, a soluble domain attached to the integral membrane transporter domain EIIC. The glucose molecule is transported into the cell and at the same time phosphorylated by EIIB, yielding glucose-6-phosphate in the cell. Shown on the right-hand side is transcriptional regulator-mediated CCR. The transcriptional regulators CRP (A) and CcpA (B) are indicated by a dark background, and the PTS components involved, EIIA and HPr in panels A and B, respectively, are indicated by a white background. In E. coli (A), the degree of phosphorylation of EIIA determines the activity of adenylate cyclase (AC) and, consequently, the concentration of cAMP in the cell. Binding of cAMP to CRP results in a complex that stimulates transcription of target genes (positive regulation). In B. subtilis (B), fructose-1,6-phosphate produced from glucose-6-phosphate in glycolysis activates HPrK that phosphorylates HPr at the regulatory-site serine at the expense of ATP or PPi. Binding of HPr-Ser-P to CcpA results in acomplex that inhibits the transcription of target genes (negative regulation). The HPr molecule in HPr-mediated signal transduction is the same as the HPr involved in glucose uptake. In Crh-mediated signal transduction, the HPr molecule is not part of the uptake system and is termed Crh. (C) Phosphoryl group transfer chain in the nitrogen regulation pathway Ntr. The HPr-like protein NPr is phosphorylated by enzyme INtr at the expense of phosphoenolpyruvate, after which the phosphoryl group is transferred to EIIANtr. The pathway is thought to operate independently of the PTS sugar uptake pathway.

Possible Homo sapiens genes, matched automatically to the figure's text: CRP, HPR, HP
